Organism: Homo sapiens (Human)

Sub-pathway: dUMP from dCTP (dUTP route)
Step 2 of 2: Deoxyuridine 5'-triphosphate nucleotidohydrolase, mitochondrial, gene DUT, UniProt P33316, EC 3.6.1.23
  dUTP + H2O = dUMP + diphosphate + H(+) [RHEA:10248] PMID:17880943, PMID:8631816, PMID:8805593
  Cofactors: Mg(2+)
  Regulation: Phosphorylation is necessary for activity.
  Location: [Isoform 2]: Nucleus. [Isoform 3]: Mitochondrion
  Evidence for the pathway: experimental (PMID:8631816, PMID:8805593)

Pathway: dUMP biosynthesis (pyrimidine metabolism) in Homo sapiens (Human).
